Causal activity model. Organism: Xenopus laevis.

1. activity of foxe3.L [loss-of-function mutant phenotype: PMID 18057103]
   is causally upstream of, positive effect (+) lens placode formation [loss-of-function mutant phenotype: PMID 18057103]

Gene products: foxe3.L

Model: enabled by foxe3.L Xenopus